MNXR119590: reaction in the MetaNetX namespace

Reaction: preluffariellolide A = (2E,6E,10E,14E)-geranylfarnesol + H2O
Mass and charge balanced.
EC numbers: 4.2.1

The same reaction in each source database:
- MetaCyc RXN-15756: preluffariellolide A <= all-trans-geranylfarnesol + H2O
- Rhea 66568: (2E,6E,10E,14E)-geranylfarnesol + H2O = preluffariellolide A
- ModelSEED rxn48150: monocyclic sesterterpenediol = H2O + all-E-geranylfarnesol
